SYNJ2BP: innate immunity interactions
Curated in InnateDB. Organism: Homo sapiens.

- ADRB2 physically associates with SYNJ2BP (physical association). coimmunoprecipitation, epithelial cell, embryonic kidney cell line, PMID 23798571